Organism: Staphylococcus aureus

Sub-pathway: ppGpp from GTP
Step 1 of 2: GTP pyrophosphokinase, gene relA, UniProt P0A0F0, EC 2.7.6.5
  GTP + ATP = guanosine 3'-diphosphate 5'-triphosphate + AMP [RHEA:22088]

Pathway: ppGpp biosynthesis (purine metabolism) in Staphylococcus aureus.
